Ortholog: white-opaque regulator 2
KEGG ortholog K21632
Symbol: WOR2

Functional classification
* KEGG Orthology (KO) > Brite Hierarchies > Protein families: genetic information processing > Transcription factors
* Transcription factors > Eukaryotic type > Zinc finger > Cys6 metabolic regulators in fungi

Genes in model organisms
* Schizosaccharomyces pombe (fission yeast): gsf1

References
* Zordan RE et al. Interlocking transcriptional feedback loops control white-opaque switching in Candida albicans. PLoS Biol 5:e256 (2007) PMID:17880264
